Left side:
- (2E)-geranyl diphosphate [geranyl diphosphate(3−)]: CHEBI:58057; formula C10H17O7P2, charge -3; SMILES CC(C)=CCC/C(C)=C/COP(=O)([O-])OP(=O)([O-])[O-]
Right side:
- beta-phellandrene [β-phellandrene]: CHEBI:48741; formula C10H16, charge 0; SMILES C=C1C=CC(C(C)C)CC1
- diphosphate [diphosphate(3−)]: CHEBI:33019; formula HO7P2, charge -3; SMILES O=P([O-])([O-])OP(=O)([O-])O
Reaction SMILES (left to right): CC(C)=CCC/C(C)=C/COP(=O)([O-])OP(=O)([O-])[O-]>>C=C1C=CC(C(C)C)CC1.O=P([O-])([O-])OP(=O)([O-])O
Status: approved, chemically balanced.

Enzymes curated in Swiss-Prot (4 proteins, 3 organisms):
- Cannabis sativa (Hemp) (Marijuana): TPS2FN, (+)-alpha-pinene synthase TPS2FN (A0A1V0QSH2; physiological direction left-to-right; experimental; PMID:28355238)
- Hedychium coronarium (White butterfly ginger-lily): TPS7, Monoterpene synthase 7, chloroplastic (W6HUT3; physiological direction left-to-right; experimental; PMID:25056927)
- Origanum vulgare (Wild marjoram): TPS1, Beta-phellandrene synthase (E2E2P1; physiological direction left-to-right; experimental; PMID:20419468); TPS1, Beta-phellandrene synthase (E2E2P2; physiological direction left-to-right; experimental; PMID:20419468)

Literature: PMID:20419468, PMID:10441373

These participants make up RHEA:25504: (2E)-geranyl diphosphate = beta-phellandrene + diphosphate
General form of 1 reaction(s):
- (2E)-geranyl diphosphate = (-)-beta-phellandrene + diphosphate (RHEA:25492)
